an 11-methyldodecanoyl-[acp] (cpd48410) in ModelSEED biochemistry

formula C27H50N3O9PR2S, charge 0; SMILES *[NH2+][C@@H](COP(=O)([O-])OCC(C)(C)[C@@H](O)C(=O)NCCC(=O)NCCSC(=O)CCCCCCCCCC(C)C)C(*)=O

Synonyms: an 11-methyldodecanoyl-[acyl-carrier protein]

MetaCyc 11-Methyldodecanoyl-ACPs

Consumed in:
- Malonyl-acyl-carrierprotein- + an 11-methyldodecanoyl-[acp] <=> CO2 + ACP + a 13-methyl-3-oxotetradecanoyl-[acp] (rxn57510)
- NAD + an 11-methyldodecanoyl-[acp] <=> NADH + H+ + a (2E)-11-methyldodec-2-enoyl-[acp] (rxn57846)
- NADP + an 11-methyldodecanoyl-[acp] <=> NADPH + H+ + a (2E)-11-methyldodec-2-enoyl-[acp] (rxn58123)